DCAF13P3 (Homo sapiens): relations recorded in Comparative Toxicogenomics Database

DCAF13P3 is affected by 17beta-estradiol [PMID 31614463]; aflatoxin B1 [PMID 27153756]; benzo[a]pyrene [PMID 27901495, 32234424].